Data on one enzyme class from the literature (BRENDA) (part 14 of 23)
Reaction: triacylglycerol + H2O = diacylglycerol + a carboxylate
Substrates and products in Haloarcula sp.: 4-nitrophenyl acetate + H2O -> 4-nitrophenol + acetate (12% of the activity with 4-nitrophenyl myristate) [Li 2014]; 4-nitrophenyl butyrate + H2O -> 4-nitrophenol + butyrate (20% of the activity with 4-nitrophenyl myristate) [Li 2014]; 4-nitrophenyl decanoate + H2O -> 4-nitrophenol + decanoate (85% of the activity with 4-nitrophenyl myristate) [Li 2014]; 4-nitrophenyl hexanoate + H2O -> 4-nitrophenol + hexanoate (30% of the activity with 4-nitrophenyl myristate) [Li 2014]; 4-nitrophenyl laurate + H2O -> 4-nitrophenol + laurate (95% of the activity with 4-nitrophenyl myristate) [Li 2014]; 4-nitrophenyl myristate + H2O -> 4-nitrophenol + myristate (maximal activity among the tested 4-nitrophenyl esters) [Li 2014]; 4-nitrophenyl octanoate + H2O -> 4-nitrophenol + octanoate (70% of the activity with 4-nitrophenyl myristate) [Li 2014]; 4-nitrophenyl palmitate + H2O -> 4-nitrophenol + palmitate (95% of the activity with 4-nitrophenyl myristate) [Li 2014]; 4-nitrophenyl stearate + H2O -> 4-nitrophenol + stearate (90% of the activity with 4-nitrophenyl myristate) [Li 2014]
Metals and ions in Haloarcula sp.: Ca2+ (1 mM, 1.3fold stimulation) [Li 2014]; Mg2+ (1 mM, 1.3fold stimulation) [Li 2014]; NaCl (no activity is detected in the absence of NaCl, optimal activity at 15%) [Li 2014]
Inhibitors (-) in Haloarcula sp.: 2-mercaptoethanol (10 mM, 7.7% inhibition) [Li 2014]; Cu2+ (1 mM, 19% inhibition) [Li 2014]; diethyldicarbonate (10 mM, 17% inhibition) [Li 2014]; EDTA (10 mM, 92% inhibition) [Li 2014]; Hg2+ (1 mM, 89% inhibition) [Li 2014]; PMSF (10 mM, 89% inhibition) [Li 2014]; poly-alpha-olefin (10 mM, 81% inhibition) [Li 2014]
Localisation in Haloarcula sp.: extracellular [Li 2014]
Source tissue in Haloarcula sp.: culture supernatant [Li 2014]
Subunits in Haloarcula sp.: monomer (1 * 45000, SDS-PAGE) [Li 2014]
Molecular weight in Haloarcula sp.: 45000 Da (gel filtration) [Li 2014]
pH optimum in Haloarcula sp.: 8 [Li 2014]
pH range in Haloarcula sp.: 6-11 (pH 6.0: about 55% of maximal activity, pH 11.0: about 50% of maximal activity) [Li 2014]
Temperature optimum in Haloarcula sp.: 70 °C [Li 2014]
Temperature range in Haloarcula sp.: 30-80 °C (30°C: about 70% of maximal activity, 80°C: about 70% of maximal activity) [Li 2014]
pH stability in Haloarcula sp.: 7-11 (ighly stable in the pH range of 7.011.0 after 24 h incubation) [Li 2014]
Thermal stability in Haloarcula sp.: 60 °C (24 h, stable) [Li 2014]; 90 °C (24 h, 40% loss of activity) [Li 2014]
Stability in Haloarcula sp.: highly stable in the presence of 2.5-25% NaCl [Li 2014]
Organic solvents in Haloarcula sp.: 1-decanol (30% (v/v), half-life: more than 5 days, the half-life of the enzyme in absence of organic solvents is 3 days) [Li 2014]; Acetone (30% (v/v), half-life: 1 day, the half-life of the enzyme in absence of organic solvents is 3 days) [Li 2014]; acetonitrile (30% (v/v), half-life: less than 1 day, the half-life of the enzyme in absence of organic solvents is 3 days) [Li 2014]; benzene (30% (v/v), half-life: 2 days, the half-life of the enzyme in absence of organic solvents is 3 days) [Li 2014]; chloroform (30% (v/v), half-life: 2 days, the half-life of the enzyme in absence of organic solvents is 3 days) [Li 2014]; cyclohexane (30% (v/v), half-life: more than 5 days, the half-life of the enzyme in absence of organic solvents is 3 days) [Li 2014]; dimethylformamide (30% (v/v), half-life: 2 days, the half-life of the enzyme in absence of organic solvents is 3 days) [Li 2014]; DMSO (30% (v/v), half-life: 2 days, the half-life of the enzyme in absence of organic solvents is 3 days) [Li 2014]; Ethanol (30% (v/v), half-life: less than 1 day, the half-life of the enzyme in absence of organic solvents is 3 days) [Li 2014]; Glycerol (30% (v/v), half-life: 4 days, the half-life of the enzyme in absence of organic solvents is 3 days) [Li 2014]; isooctane (30% (v/v), half-life: more than 5 days, the half-life of the enzyme in absence of organic solvents is 3 days) [Li 2014]; Methanol (30% (v/v), half-life: 2 days, the half-life of the enzyme in absence of organic solvents is 3 days) [Li 2014]; n-hexane (30% (v/v), half-life: more than 5 days, the half-life of the enzyme in absence of organic solvents is 3 days) [Li 2014]; tert-Butanol (30% (v/v), half-life: 1 day, the half-life of the enzyme in absence of organic solvents is 3 days) [Li 2014]; toluene (30% (v/v), half-life: more than 5 days, the half-life of the enzyme in absence of organic solvents is 3 days) [Li 2014]
Application in Haloarcula sp.: biofuel production (biodiesel production) [Li 2014]
Substrates and products in Penicillium aurantiogriseum: 4-nitrophenyl butyrate + H2O -> 4-nitrophenol + butyrate [Lima 2004]; 4-nitrophenyl caprate + H2O -> 4-nitrophenol + caprate (best substrate) [Lima 2004]; 4-nitrophenyl caproate + H2O -> 4-nitrophenol + caproate [Lima 2004]; 4-nitrophenyl palmitate + H2O -> 4-nitrophenol + palmitate [Lima 2004]; no activity with 4-nitrophenyl acetate [Lima 2004]; tributyrin + H2O -> dibutyrin + butyrate [Lima 2004]; triolein + H2O -> diolein + oleate [Lima 2004]
Metals and ions in Penicillium aurantiogriseum: CoCl2 (5% activation at 1 mM) [Lima 2004]; EDTA (18% activation at 1 mM, 9% at 10 mM) [Lima 2004]; MgCl2 (13% activation at 1 mM) [Lima 2004]; MnCl2 (28% activation at 1 mM) [Lima 2004]; no effect by SDS at 0.01% [Lima 2004]; NaN3 (30% activation at 1 mM) [Lima 2004]; Tween 80 (9% activation at 0.01%) [Lima 2004]; ZnCl2 (12% activation at 1 mM) [Lima 2004]
Activators (+) in Penicillium aurantiogriseum: n-heptane (13.6% activation at pH 8.0) [Lima 2004]
Inhibitors (-) in Penicillium aurantiogriseum: BaCl2 (30% inhibition at 1 mM) [Lima 2004]; CaCl2 (21% inhibition at 1 mM) [Lima 2004]; CuSO4 (31% inhibition at 1 mM) [Lima 2004]; HgCl2 (complete inhibition at 1 mM) [Lima 2004]; KCN (62% inhibition at 1 mM) [Lima 2004]; Triton X-100 (48% inhibition at 0.01%) [Lima 2004]
Specific activity in Penicillium aurantiogriseum: 3.2 µmol/min/mg (crude enzyme extract, substrate triolein, activity depends on pH and buffer system used, high activity at pH 8.0 in citrate-phosphate or Tris-HCl buffer) [Lima 2004]; 18 µmol/min/mg (crude enzyme extract, substrate tributyrin, activity depends on pH and buffer system used, high activity at pH 8.0 in citrate-phosphate or Tris-HCl buffer) [Lima 2004]; 47 µmol/min/mg (crude enzyme extract, substrate 4-nitrophenyl butyrate, activity depends on pH and buffer system used, high activity at pH 8.0 in citrate-phosphate or Tris-HCl buffer) [Lima 2004]; 74 µmol/min/mg (crude enzyme extract, substrate 4-nitrophenyl caproate, activity depends on pH and buffer system used, high activity at pH 8.0 in citrate-phosphate or Tris-HCl buffer) [Lima 2004]; 88 µmol/min/mg (crude enzyme extract, substrate 4-nitrophenyl palmitate, activity depends on pH and buffer system used, high activity at pH 8.0 in citrate-phosphate or Tris-HCl buffer) [Lima 2004]; 94 µmol/min/mg (crude enzyme extract, substrate 4-nitrophenyl caprate, activity depends on pH and buffer system used, high activity at pH 8.0 in citrate-phosphate or Tris-HCl buffer) [Lima 2004]
pH optimum in Penicillium aurantiogriseum: 7-8 (depends on the buffer system used) [Lima 2004]
Temperature optimum in Penicillium aurantiogriseum: 60 °C (phosphate buffer, pH 8.0) [Lima 2004]
Temperature range in Penicillium aurantiogriseum: 30-70 °C [Lima 2004]
pH stability in Penicillium aurantiogriseum: 5-9 (over 80% remaining activity after preincubation at 28°C for 1 h, at pH 6.0-8.0 the preincubation increases activity in crude extract) [Lima 2004]
Thermal stability in Penicillium aurantiogriseum: parameters of a two-step denaturing model, overview [Lima 2004]; 28 °C (preincubation increases activity in crude extract by 20% within 120 min) [Lima 2004]; 37 °C (half-life 120 min, 77% remaining activity after 30 min) [Lima 2004]; 45 °C (half-life 10 min, 45% remaining activity after 30 min, 30% remaining activity after 60 min) [Lima 2004]; 50 °C (half-life below 5 min, 32% remaining activity after 30 min) [Lima 2004]
Organic solvents in Penicillium aurantiogriseum: Acetone (complete inactivation at pH 8.0) [Lima 2004]; Butanol (93.6% inactivation at pH 8.0) [Lima 2004]; Ethanol (complete inactivation at pH 8.0) [Lima 2004]; hexane (8% inactivation at pH 8.0) [Lima 2004]; isooctane (9% inactivation at pH 8.0) [Lima 2004]; isopropanol (98% inactivation at pH 8.0) [Lima 2004]; Methanol (complete inactivation at pH 8.0) [Lima 2004]; n-heptane (13.6% activation at pH 8.0) [Lima 2004]; toluene (17.7% inactivation at pH 8.0) [Lima 2004]
Substrates and products in Fusarium graminearum: 4-nitrophenyl acetate + H2O -> 4-nitrophenol + acetate [Nguyen 2010]; 4-nitrophenyl butyrate + H2O -> 4-nitrophenol + butyrate [Nguyen 2010]; 4-nitrophenyl caprate + H2O -> 4-nitrophenol + caprate (best substrate for isoforms FGL2 and FGL3) [Nguyen 2010]; 4-nitrophenyl caproate + H2O -> 4-nitrophenol + caproate [Nguyen 2010]; 4-nitrophenyl caprylate + H2O -> 4-nitrophenol + caprylate (best substrate for isoform FGL5) [Nguyen 2010]; 4-nitrophenyl laurate + H2O -> 4-nitrophenol + laurate (best substrate for isoform FGL24) [Nguyen 2010]; 4-nitrophenyl myristate + H2O -> 4-nitrophenol + myristate (best substrate for isoform FGL1) [Nguyen 2010]; 4-nitrophenyl palmitate + H2O -> 4-nitrophenol + palmitate [Nguyen 2010]; 4-nitrophenyl propionate + H2O -> 4-nitrophenol + propionate [Nguyen 2010]; 4-nitrophenyl stearate + H2O -> 4-nitrophenol + stearate [Nguyen 2010]
Inhibitors (-) in Fusarium graminearum: ebelactone B [Sun 2008a]
Localisation in Fusarium graminearum: extracellular [Sun 2008a, Nguyen 2010]
Subunits in Fusarium graminearum: x * 34000, isoform FGL3, deduced from amino acid sequence [Nguyen 2010]; x * 37000, isoform FGL1, deduced from amino acid sequence [Nguyen 2010]; x * 45000, isoform FGL2, deduced from amino acid sequence [Nguyen 2010]; x * 58100, isoform FGL5, deduced from amino acid sequence [Nguyen 2010]; x * 61800, isoform FGL4, deduced from amino acid sequence [Nguyen 2010]
Molecular weight in Fusarium graminearum: 34000 Da (x * 34000, isoform FGL3, deduced from amino acid sequence) [Nguyen 2010]; 37000 Da (x * 37000, isoform FGL1, deduced from amino acid sequence) [Nguyen 2010]; 45000 Da (x * 45000, isoform FGL2, deduced from amino acid sequence) [Nguyen 2010]; 58100 Da (x * 58100, isoform FGL5, deduced from amino acid sequence) [Nguyen 2010]; 61800 Da (x * 61800, isoform FGL4, deduced from amino acid sequence) [Nguyen 2010]
pH optimum in Fusarium graminearum: 7 (pH optimum at about 7.0 for isoforms FGL2-5) [Nguyen 2010]; 9 (isoform FGL1 shows a strong relative lipase activity at pH 9.0 of 84.4%) [Nguyen 2010]
pH range in Fusarium graminearum: 4-9 (isoform FGL3, relative lipase activities of 93.2%, 100%, and 92.9% are measured at pH 6.0, 7.0, and 8.0, respectively) [Nguyen 2010]
Temperature optimum in Fusarium graminearum: 35-38 °C (the highest residual lipase activity is found for all five lipase isoforms within a temperature range of approximately 35-38°C. At higher temperatures, particularly above 40°C, a significant decrease in enzyme activity is observed) [Nguyen 2010]
Temperature range in Fusarium graminearum: 20.5 °C (isoform FGL4 shows more than 60% activity at 20-50°C) [Nguyen 2010]; 28-60 °C (isoform FGL3 shows more than 60% activity at 28-60°C) [Nguyen 2010]
pI in Fusarium graminearum: 5.5 (isoform FGL5, deduced from amino acid sequence) [Nguyen 2010]; 5.6 (isoform FGL2, deduced from amino acid sequence) [Nguyen 2010]; 5.7 (isoform FGL3, deduced from amino acid sequence) [Nguyen 2010]; 7.3 (isoform FGL4, deduced from amino acid sequence) [Nguyen 2010]; 8.1 (isoform FGL1, deduced from amino acid sequence) [Nguyen 2010]
Crystal structure in Fusarium graminearum: hanging drop vapour diffusion method, at 18°C, in 0.2 M ammonium sulfate, 0.1 M bis-tris pH 5.5, using 25% (w/v) PEG 3350 as a precipitant [Sun 2008a]
Cloning in Fusarium graminearum: expressed in Pichia pastoris strain KM71 [Sun 2008a, Nguyen 2010]
Purification in Fusarium graminearum: Ni-Sepharose column chromatography and Superdex 75 gel filtration [Sun 2008a]
Substrates and products in Aureobasidium pullulans: 4-nitrophenyl laurate + H2O -> 4-nitrophenol + laurate [Liu 2008a, Liu 2008b]; lard + H2O -> ? [Liu 2008a, Liu 2008b]; olive oil + H2O -> ? [Liu 2008a, Liu 2008b]; peanut oil + H2O -> ? [Liu 2008a]; soybean oil + H2O -> ? [Liu 2008a, Liu 2008b]; peanut oil + H2O -> ? (highest hydrolytic activity towards peanut oil) [Liu 2008b]
Inhibitors (-) in Aureobasidium pullulans: Ag+ (80% residual activity at 5 mM) [Liu 2008b]; Ba2+ (74.3% residual activity at 5 mM) [Liu 2008b]; Ca2+ (73% residual activity at 5 mM) [Liu 2008b]; Co2+ (68% residual activity at 5 mM) [Liu 2008b]; Cu2+ (62% residual activity at 5 mM) [Liu 2008b]; Fe2+ (30% residual activity at 5 mM) [Liu 2008b]; Fe3+ (77% residual activity at 5 mM) [Liu 2008b]; Hg2+ (32.3% residual activity at 5 mM) [Liu 2008b]; iodoacetic acid (88% residual activity at 5 mM) [Liu 2008b]; Li+ (82% residual activity at 5 mM) [Liu 2008b]; Mg2+ (78% residual activity at 5 mM) [Liu 2008b]; Mn2+ (71% residual activity at 5 mM) [Liu 2008b]; not inhibited by EDTA [Liu 2008b]; phenylmethanesulfonyl fluoride (67.2% residual activity at 5 mM) [Liu 2008b]; SDS (21.3% residual activity at 5 mM) [Liu 2008b]; Zn2+ (59.1% residual activity at 5 mM) [Liu 2008b]
KM in Aureobasidium pullulans: 0.608 mM for 4-nitrophenyl laurate [Liu 2008b]
Specific activity in Aureobasidium pullulans: 4.25 µmol/min/mg (using soybean oil as substrate, in 20 mM phosphate buffer (pH 8.0), at 35°C) [Liu 2008a]; 7.34 µmol/min/mg (using lard as substrate, in 20 mM phosphate buffer (pH 8.0), at 35°C) [Liu 2008a]; 9.79 µmol/min/mg (using olive oil as substrate, in 20 mM phosphate buffer (pH 8.0), at 35°C) [Liu 2008a]; 13.68 µmol/min/mg (using peanut oil as substrate, in 20 mM phosphate buffer (pH 8.0), at 35°C) [Liu 2008a]; 26 µmol/min/mg (enzyme from crude supernatant) [Liu 2008b]; 88.6 µmol/min/mg (enzyme after 3.4fold purification) [Liu 2008b]
Localisation in Aureobasidium pullulans: extracellular [Liu 2008a, Liu 2008b]
Molecular weight in Aureobasidium pullulans: 46200 Da (calculated from amino acid sequence) [Liu 2008a]; 47000 Da (SDS-PAGE) [Liu 2008a]; 63500 Da (SDS-PAGE) [Liu 2008b]
pH optimum in Aureobasidium pullulans: 8 [Liu 2008a]; 8.5 [Liu 2008b]
Temperature optimum in Aureobasidium pullulans: 35 °C [Liu 2008a, Liu 2008b]
Temperature range in Aureobasidium pullulans: 25-45 °C [Liu 2008a]; 25-50 °C [Liu 2008b]
pH stability in Aureobasidium pullulans: 4-9 (the activity profile of the enzyme is stable in the range from pH 4.0 to 9.0) [Liu 2008a]; 4-8.5 [Liu 2008b]
Thermal stability in Aureobasidium pullulans: 35-60 °C (the enzyme is inactivated rapidly at temperature higher than 35°C and is inactivated totally at 60°C within 1 h) [Liu 2008a]; 20-50 °C (the residual lipase activity is maintained at 100% and 71% activity compared to the control after treatment for 1 h at 20°C and 30°C, respectively, the enzyme is inactivated rapidly at temperature higher than 20°C and is inactivated totally at 50°C within 1 h) [Liu 2008b]
Cloning in Aureobasidium pullulans: expressed in Escherichia coli BL21(DE3) cells [Liu 2008a]
Purification in Aureobasidium pullulans: ammonium sulfate precipitation, Sephadex-75 gel filtration, and DEAE-Sepharose column chromatography [Liu 2008b]
Substrates and products in Carica papaya: (R,S)-naproxen 2,2,2-trifluoroethyl thioester -> (S)-naproxen + 2,2,2-trifluorothioethanol + (R)-naproxen 2,2,2-trifluoroethyl thioester ((R,S)-profen 2,2,2-trifluoroethyl thioester) [Ng 2006]; fenoprofen + H2O -> ? ((R,S)-profen 2,2,2-trifluoroethyl thioester) [Ng 2006]; flurbiprofen + H2O -> ? ((R,S)-profen 2,2,2-trifluoroethyl thioester) [Ng 2006]; ibuprofen + H2O -> ? ((R,S)-profen 2,2,2-trifluoroethyl thioester) [Ng 2006]; ketoprofen + H2O -> ? ((R,S)-profen 2,2,2-trifluoroethyl thioester) [Ng 2006]; temperature-dependent substrate specificity of isozymes with (R,S)-profen 2,2,2-trifluoroethyl thioesters, overview [Ng 2006]; tributyrin + H2O -> dibutyrin + butyrate [Ng 2006, Abdelkafi 2011]; triolein + H2O -> diolein + oleate (olive oil in aqueous solution, enantioselective hydrolysis) [Ng 2006]; olive oil + H2O -> ? [Paques 2008, Abdelkafi 2011]
Inhibitors (-) in Carica papaya: phenylmethanosulfonyl fluorate [Paques 2008]; not inhibited by sodium taurodeoxycholate and CHAPS [Abdelkafi 2011]; SDS (inactive in the presence of micellar concentrations of SDS) [Abdelkafi 2011]; tetradecyl trimethylammonium bromide (inactive in the presence of micellar concentrations of tetradecyl trimethylammonium bromide) [Abdelkafi 2011]; Triton X-100 (inactive in the presence of micellar concentrations of Triton X-100) [Abdelkafi 2011]
KM in Carica papaya: detailed kinetic analysis and thermodynamics of different isozymes, overview [Ng 2006]
Specific activity in Carica papaya: 9.1 µmol/min/mg (partially purified isozyme CPL-Taiwan, substrate olive oil) [Ng 2006]; 12 µmol/min/mg (partially purified isozyme CPL-China, substrate olive oil) [Ng 2006]; 26.7 µmol/min/mg (partially purified isozyme CPL, substrate olive oil) [Ng 2006]; 40.9 µmol/min/mg (partially purified isozyme CPL-Indo, substrate olive oil) [Ng 2006]; 0.09659 µmol/min/mg (after precipitation with 40-80% ammonium sulfate) [Paques 2008]; 0.1253 µmol/min/mg (crude extract) [Paques 2008]; 0.3723 µmol/min/mg (after precipitation with 50% acetate) [Paques 2008]
Source tissue in Carica papaya: seed [Paques 2008]; skin [Paques 2008]; latex [Abdelkafi 2011]
pH optimum in Carica papaya: 8.5 [Ng 2006]; 4.5 (enzyme fraction purified by acetate precipitation show a second peak at pH 4.5) [Paques 2008]; 6 (enzyme fraction purified by ammonium sulfate precipitation show a second peak at pH 6.0) [Paques 2008]; 9 (enzyme fraction purified by ammonium sulfate precipitation) [Paques 2008]; 9.5 (enzyme fraction purified by acetate precipitation) [Paques 2008]; 9 [Abdelkafi 2011]
Temperature optimum in Carica papaya: temperature-dependent substrate specificity of isozymes with (R,S)-profen 2,2,2-trifluoroethyl thioesters, overview [Ng 2006]; 40 °C (assay at) [Ng 2006]; 55 °C [Paques 2008]; 37 °C [Abdelkafi 2011]
pH stability in Carica papaya: 8.5-10 (enzyme fraction purified by ammonium sulfate precipitation) [Paques 2008]
Thermal stability in Carica papaya: 30-60 °C (enzyme fraction purified by acetate precipitation) [Paques 2008]; 60-90 °C (enzyme fraction purified by ammonium sulfate precipitation) [Paques 2008]; 90-100 °C (enzyme fraction purified by ammonium sulfate precipitation) [Paques 2008]
Stability in Carica papaya: not resistant to treatment with trypsin [Abdelkafi 2011]
Purification in Carica papaya: four isozymes, partially [Ng 2006]; acetate precipitation and ammonium sulfate precipitation [Paques 2008]
Substrates and products in Aspergillus fumigatus: 4-nitrophenyl acetate + H2O -> 4-nitrophenol + acetate (100% activity) [Shangguan 2011]; 4-nitrophenyl butyrate + H2O -> 4-nitrophenol + butyrate (about 65% activity compared to 4-nitrophenyl acetate) [Shangguan 2011]; 4-nitrophenyl decanoate + H2O -> 4-nitrophenol + decanoate (about 10% activity compared to 4-nitrophenyl acetate) [Shangguan 2011]; 4-nitrophenyl laurate + H2O -> 4-nitrophenol + laurate [Shangguan 2011]; 4-nitrophenyl myristate + H2O -> 4-nitrophenol + myristate (worst substrate, less than 5% activity compared to 4-nitrophenyl acetate) [Shangguan 2011]; 4-nitrophenyl propionate + H2O -> 4-nitrophenol + propionate (about 60% activity compared to 4-nitrophenyl acetate) [Shangguan 2011]; AFL1-1 has potential enantioselectivity for the ability to catalyze methyl 3-(4-methoxyphenyl) glycidate and methyl 3-phenylglycidate [Shangguan 2011]; almost no activity on long-chained acyl esters such as 4-nitrophenyl palmitate [Shangguan 2011]
Metals and ions in Aspergillus fumigatus: metal ions cannot activate the lipase [Shangguan 2011]
Activators (+) in Aspergillus fumigatus: PEG 20000 (124% activity at 0.1% (q/v)) [Shangguan 2011]; polyvinyl alcohol (118% activity at 0.1% (w/v)) [Shangguan 2011]; Triton X-100 (128% activity at 0.1% (v/v)) [Shangguan 2011]
Inhibitors (-) in Aspergillus fumigatus: Cu2+ (47.5% residual activity at 2 mM) [Shangguan 2011]; Fe2+ (57.2% residual activity at 2 mM) [Shangguan 2011]; Li+ (76.4% residual activity at 1 mM) [Shangguan 2011]; Mg2+ (85% residual activity at 2 mM) [Shangguan 2011]; not inhibited by Ca2+, Mn2+, Ni2+, Ba2+, and EDTA [Shangguan 2011]; SDS (0.201% residual activity at 0.1% (w/v)) [Shangguan 2011]; Zn2+ (32.2% residual activity at 2 mM) [Shangguan 2011]
KM in Aspergillus fumigatus: 14 mM for 4-nitrophenyl acetate (at 30°C, pH 7.5) [Shangguan 2011]
Specific activity in Aspergillus fumigatus: 118 µmol/min/mg (supernatant of cell lysate, using 4-nitrophenyl acetate as substrate, at 30°C, pH 7.5) [Shangguan 2011]; 1000 µmol/min/mg (after 8.47fold purification, using 4-nitrophenyl acetate as substrate, at 30°C, pH 7.5) [Shangguan 2011]
Source tissue in Aspergillus fumigatus: mycelium [Shangguan 2011]
Variants in Aspergillus fumigatus: D260A (the mutant shows reduced activity compared to the wild type enzyme) [Shangguan 2011]; D264A (the mutant shows reduced activity compared to the wild type enzyme) [Shangguan 2011]; H283A (the mutant shows reduced activity compared to the wild type enzyme) [Shangguan 2011]; H290A (the mutant shows reduced activity compared to the wild type enzyme) [Shangguan 2011]; S165A (the mutant shows reduced activity compared to the wild type enzyme) [Shangguan 2011]
Subunits in Aspergillus fumigatus: x * 38000, SDS-PAGE [Shangguan 2011]
Molecular weight in Aspergillus fumigatus: 38000 Da (x * 38000, SDS-PAGE) [Shangguan 2011]
pH optimum in Aspergillus fumigatus: 8.5 [Shangguan 2011]
pH range in Aspergillus fumigatus: 3-10 (at pH 7.0, the activity remains at nearly 100% of the maximal activity, and drops dramatically at pH below 9.0) [Shangguan 2011]
Temperature optimum in Aspergillus fumigatus: 65 °C (above the optimal temperature, the activity decreases sharply with almost 80% loss of its original activity at 75°C) [Shangguan 2011]
pH stability in Aspergillus fumigatus: 6-8.5 (the enzyme is stable in the pH range 6.0-8.5 for 16 h (at 4 °C)) [Shangguan 2011]
Thermal stability in Aspergillus fumigatus: 30-50 °C (the enzyme is stable (60% activity) at 30-50 °C for 1 h) [Shangguan 2011]
Organic solvents in Aspergillus fumigatus: 1-butanol (0.917% residual activity at 50% (v/v), 4.28% residual activity at 10% (v/v)) [Shangguan 2011]; Acetone (0.917% residual activity at 50% (v/v), 113% activity at 10% (v/v)) [Shangguan 2011]; DMSO (57.2% residual activity at 50% (v/v), 99.1% activity at 10% (v/v)) [Shangguan 2011]; Ethanol (2.14% residual activity at 50% (v/v), 100% activity at 10% (v/v)) [Shangguan 2011]; isopropanol (no activity at 50% (v/v), 83.8% activity at 10% (v/v)) [Shangguan 2011]; Methanol (0.613% residual activity at 50% (v/v), 108% activity at 10% (v/v)) [Shangguan 2011]
Cloning in Aspergillus fumigatus: expressed in Escherichia coli BL21(DE3) cells [Shangguan 2011]
Purification in Aspergillus fumigatus: Ni-NTA agarose column chromatography [Shangguan 2011]
Substrates and products in Penicillium cyclopium: tributyrin + H2O -> butyric acid + ? [Isobe 1988, Ibrik 1998]; trihexanoin + H2O -> hexanoic acid + ? [Isobe 1988]; trilaurin + H2O -> lauric acid + ? [Isobe 1988]; trioleoylglycerol + H2O -> oleic acid + ? [Isobe 1988]; tripalmitin + H2O -> palmitic acid + ? [Isobe 1988]; methyl linoleate + H2O -> methanol + linolic acid [Iwai 1975]; methyl linolenate + H2O -> methanol + linoleic acid [Iwai 1975]; methyl oleate + H2O -> methanol + oleic acid [Iwai 1975]; methyl ricinoleate + H2O -> methanol + ricinoleic acid [Iwai 1975]; polyethylene sorbitan monooleate + H2O -> ? [Iwai 1975]; Span 85 + H2O -> ? [Iwai 1975]; highly active against all triacylglycerols and very low activity against partial acylglycerols or monoesters [Ibrik 1998]; trioctanoin + H2O -> octanoic acid + ? [Ibrik 1998]
Inhibitors (-) in Penicillium cyclopium: Triton X-100 [Ibrik 1998]
Localisation in Penicillium cyclopium: extracellular [Ibrik 1998]
Post-translational modification in Penicillium cyclopium: no modification (no carbohydrate detected) [Ibrik 1998]
Subunits in Penicillium cyclopium: dimer (2 * 54000, SDS-PAGE) [Isobe 1988]; monomer (1 * 28000, SDS-PAGE) [Ibrik 1998]
Molecular weight in Penicillium cyclopium: 54000 Da (2 * 54000, SDS-PAGE) [Isobe 1988]; 110000 Da (gel filtration) [Isobe 1988]; 27000 Da (lipase A, gel filtration) [Iwai 1975]; 36000 Da (lipase B, gel filtration) [Iwai 1975]; 28000 Da (1 * 28000, SDS-PAGE) [Ibrik 1998]; 29000 Da (gel filtration) [Ibrik 1998]
pH optimum in Penicillium cyclopium: 6 [Isobe 1988]; 5.5 (lipase B activity with standing) [Iwai 1975]; 6 (lipase B activity with stirring) [Iwai 1975]; 7 (lipase A activity with stirring) [Iwai 1975]; 8 (lipase A activity with standing) [Iwai 1975]; 8-10 [Ibrik 1998]
pH range in Penicillium cyclopium: 6-10 (pH 6: about 55% of maximal activity, pH 10.0: about 95% of maximal activity) [Ibrik 1998]
Temperature optimum in Penicillium cyclopium: 40 °C [Isobe 1988]
pH stability in Penicillium cyclopium: 4.5-6 (37°C, 30 min, stable) [Isobe 1988]; 4-6.5 (lipase B is stable) [Iwai 1975]; 6.5-9 (lipase A is stable) [Iwai 1975]
Thermal stability in Penicillium cyclopium: 37 °C (pH 4.5-6.0, 30 min, stable) [Isobe 1988]; 30 °C (15 min, lipase A and B, stable) [Iwai 1975]; 30 °C (pH 8, 1 h, about 10% loss of activity) [Ibrik 1998]; 35 °C (60 min, stable) [Ibrik 1998]; 45 °C (10 min, complete loss of activity) [Ibrik 1998]
Storage in Penicillium cyclopium: -20°C, stable for months [Ibrik 1998]
Purification in Penicillium cyclopium: lipase A and lipase B [Iwai 1975]
Reaction and mechanism in Aspergillus carneus: triacylglycerol + H2O = diacylglycerol + a carboxylate (a tryptophan residue plays an important role in maintaining the ative conformation of the enzyme) [Saxena 2003]
Substrates and products in Aspergillus carneus: 4-nitrophenyl acetate + H2O -> 4-nitrophenol + acetate (low activity) [Saxena 2003]; 4-nitrophenyl caproate + H2O -> 4-nitrophenol + caproate [Saxena 2003]; 4-nitrophenyl laurate + H2O -> 4-nitrophenol + laurate (enzyme shows a preference for lauric acid and a 1,3-position specificity) [Saxena 2003]; 4-nitrophenyl myristate + H2O -> 4-nitrophenol + myristate [Saxena 2003]; 4-nitrophenyl palmitate + H2O -> 4-nitrophenol + palmitate [Saxena 2003]; 4-nitrophenyl stearate + H2O -> 4-nitrophenol + stearate (low activity) [Saxena 2003]; the enzyme utilizes olive oil as a substrate, no activity with 2-nitrophenyl palmitate [Saxena 2003]
Metals and ions in Aspergillus carneus: Mg2+ (acivation) [Saxena 2003]; Na+ (acivation) [Saxena 2003]; NH4+ (acivation) [Saxena 2003]
Activators (+) in Aspergillus carneus: hexadecyl trimethyl ammonium bromide (strong activation) [Saxena 2003]; no effect by metal chelators [Saxena 2003]; n-octyl-alpha-D-glucopyranoside (strong activation) [Saxena 2003]; n-octyl-beta-D-glucopyranoside (strong activation) [Saxena 2003]; taurocholic acid (strong activation, 2.7fold at 10 mM) [Saxena 2003]
Inhibitors (-) in Aspergillus carneus: Bromosuccinimide [Saxena 2003]; cholic acid [Saxena 2003]; diethyl 4-nitrophenyl phosphate (strong inhibition) [Saxena 2003]; no effect by metal chelators, no inhibition by trinitrobenzene sulfonic acid, N-ethylmaleimide, p-chloromercuribenzoate, o-phenanthroline, and 4,4'-dipyridyl-disulfide [Saxena 2003]; N-lauroyl sarcosine (strong inhibition) [Saxena 2003]; PMSF (strong inhibition) [Saxena 2003]; SDS (strong inhibition) [Saxena 2003]
KM in Aspergillus carneus: enzyme follows first order reaction kinetics during inactivation [Saxena 2003]
Specific activity in Aspergillus carneus: 502 µmol/min/mg (purified enzyme) [Saxena 2003]
Post-translational modification in Aspergillus carneus: glycoprotein (12.3% glycosylated) [Saxena 2003]
Subunits in Aspergillus carneus: monomer (1 * 27000, SDS-PAGE) [Saxena 2003]
Molecular weight in Aspergillus carneus: 27000 Da (about, native PAGE) [Saxena 2003]
pH optimum in Aspergillus carneus: 9 [Saxena 2003]
Temperature optimum in Aspergillus carneus: 37 °C [Saxena 2003]
Temperature range in Aspergillus carneus: 5-90 °C [Saxena 2003]
pI in Aspergillus carneus: 4.3-4.4 (isoelectric focusing) [Saxena 2003]
Thermal stability in Aspergillus carneus: thermostability is enhanced by glycine, sorbitol, glycerol, glucose, and ammonium chloride [Saxena 2003]; 70 °C (5 min, stable, after 10 min enzyme shows loss of 45% activity) [Saxena 2003]
Stability in Aspergillus carneus: half-life of the enzyme is enhanced by glycine, sorbitol, glycerol, glucose, and ammonium chloride [Saxena 2003]
Storage in Aspergillus carneus: 22°C, room temperature, lyophilized enzyme, completely stable for more than 1 year [Saxena 2003]
Organic solvents in Aspergillus carneus: Butanol (80% loss of activity after 30 min, complete loss of activity after 24 h) [Saxena 2003]; Ethanol (complete loss of activity after 30 min in 90% ethanol, loss of 41% activity after 30 min in 40% ethanol) [Saxena 2003]; the enzyme is highly active in presence of many different organic solvents, overview [Saxena 2003]; propan-2-ol (97% loss of activity after 30 min in 60% propan-2-ol, loss of only 3% activity after 30 min in 30% propan-2-ol) [Saxena 2003]
Purification in Aspergillus carneus: 24.1fold [Saxena 2003]

Enzyme: EC 3.1.1.3: triacylglycerol lipase.
Protein in Haloarcula sp.: studied in [Li 2014]
Protein in Penicillium aurantiogriseum: studied in [Lima 2004]
Protein in Fusarium graminearum: sexual stage of Fusarium graminearum [Sun 2008a]; studied in [Nguyen 2010]
Names used in Fusarium graminearum: extracellular lipase [Sun 2008a]; GZEL [Sun 2008a]; triacylglycerol acylhydrolase [Sun 2008a]; FGL1 (isoform) [Nguyen 2010]; FGL2 (isoform) [Nguyen 2010]; FGL3 (isoform) [Nguyen 2010]; FGL4 (isoform) [Nguyen 2010]; FGL5 (isoform) [Nguyen 2010]; lipase [Nguyen 2010]
Protein in Aureobasidium pullulans: A7UM95 [Liu 2008a]; studied in [Liu 2008b]
Names used in Aureobasidium pullulans: extracellular lipase [Liu 2008a, Liu 2008b]
Protein in Carica papaya: diverse varieties from different geographic locations, e.g. Indo, China, and Taiwan [Ng 2006]; studied in [Paques 2008, Abdelkafi 2011]
Names used in Carica papaya: CPL [Ng 2006]; lipase [Paques 2008, Abdelkafi 2011]
Protein in Aspergillus fumigatus: studied in [Shangguan 2011]
Names used in Aspergillus fumigatus: AFL1-1 (recombinant enzyme) [Shangguan 2011]; lipase [Shangguan 2011]
Protein in Penicillium cyclopium: M1 [Isobe 1988]; Westring [Iwai 1975]; studied in [Ibrik 1998]
Protein in Aspergillus carneus: alkaline thermostable lipase [Saxena 2003]
Names used in Aspergillus carneus: lipase [Saxena 2003]

References:
[Isobe 1988] Isobe, K.; Akiba, T.; Yamaguchi, S. Crystallization and characterization of lipase from Penicillium cyclopium (1988), Agric. Biol. Chem., 52, 41-47.
[Iwai 1975] Iwai, M.; Okumura, S.; Tsujisaka, Y. The comparison of the properties of two lipases from Penicillium cyclopium Westring (1975), Agric. Biol. Chem., 39, 1063-1070.
[Ibrik 1998] Ibrik, A.; Chahinian, H.; Rugani, N.; Sarda, L.; Comeau, L.C. Biochemical and structural characterization of triacylglycerol lipase from Penicillium cyclopium (1998), Lipids, 33, 377-384.
[Saxena 2003] Saxena, R.K.; Davidson, W.S.; Sheoran, A.; Giri, B. Purification and characterization of an alkaline thermostable lipase from Aspergillus carneus (2003), Process Biochem., 39, 239-247.
[Lima 2004] Lima, V.M.G.; Krieger, N.; Mitchell, D.A.; Fontana, J.D. Activity and stability of a crude lipase from Penicillium aurantiogriseum in aqueous media and organic solvents (2004), Biochem. Eng. J., 18, 65-71.
[Ng 2006] Ng, I.S.; Tsai, S.W. Investigation of lipases from various Carica papaya varieties for hydrolysis of olive oil and kinetic resolution of (R,S)-profen 2,2,2-trifluoroethyl thioesters (2006), Process Biochem., 41, 540-546.
[Sun 2008a] Sun, Y.; Li, M.; Zhang, Y.; Liu, L.; Liu, Y.; Liu, Z.; Li, X.; Lou, Z. Crystallization and preliminary crystallographic analysis of Gibberella zeae extracellular lipase (2008), Acta Crystallogr. Sect. F, 64, 813-815.
[Liu 2008a] Liu, Z.; Li, X.; Chi, Z.; Wang, L.; Li, J.; Wang, X. Cloning, characterization and expression of the extracellular lipase gene from Aureobasidium pullulans HN2-3 isolated from sea saltern (2008), Antonie van Leeuwenhoek, 94, 245-255.
[Liu 2008b] Liu, Z.; Chi, Z.; Wang, L.; Li, J. Production, purification and characterization of an extracellular lipase from Aureobasidium pullulans HN2.3 with potential application for the hydrolysis of edible oils (2008), Biochem. Eng. J., 40, 445-451.
[Paques 2008] Paques, F.W.; Pio, T.F.; Carvalho, P.d.; Macedo, G.A. Characterization of the lipase from Carica papaya residues (2008), Braz. J. Food Technol., 11, 20-27.
[Shangguan 2011] Shangguan, J.J.; Liu, Y.Q.; Wang, F.J.; Zhao, J.; Fan, L.Q.; Li, S.X.; Xu, J.H. Expression and characterization of a novel lipase from Aspergillus fumigatus with high specific activity (2011), Appl. Biochem. Biotechnol., 165, 949-962.
[Nguyen 2010] Nguyen, L.; Dao, T.; Zivkovic, T.; Fehrholz, M.; Schaefer, W.; Salomon, S. Enzymatic properties and expression patterns of five extracellular lipases of Fusarium graminearum in vitro (2010), Enzyme Microb. Technol., 46, 479-486.
[Abdelkafi 2011] Abdelkafi, S.; Barouh, N.; Fouquet, B.; Fendri, I.; Pina, M.; Scheirlinckx, F.; Villeneuve, P.; Carriere, F. Carica papaya lipase: a naturally immobilized enzyme with interesting biochemical properties (2011), Plant Foods Hum. Nutr., 66, 34-40.
[Li 2014] Li, X.; Yu, H.Y. Characterization of an organic solvent-tolerant lipase from Haloarcula sp. G41 and its application for biodiesel production (2014), Folia Microbiol. (Praha), 59, 455-463.